Compound: Fortimicin B
KEGG compound C17709

[Properties]
* Formula: C15H32N4O5
* Exact mass: 348.2373
* Mol weight: 348.44

[Cross-references]
* CAS: 54783-95-8
* PubChem: 96024039
* ChEBI: 81284
* KNApSAcK: C00018138
* NIKKAJI: J34.181I
